Compound: 11-Hydroxycucurbitadienol
KEGG compound C21842

Properties
Formula: C30H50O2
Exact mass: 442.3811
Mol weight: 442.72

Reactions
Cucurbitadienol + [Reduced NADPH---hemoprotein reductase] + Oxygen <=> 11-Hydroxycucurbitadienol + [Oxidized NADPH---hemoprotein reductase] + H2O (R12008, EC 1.14.14.71)
11-Hydroxycucurbitadienol + [Reduced NADPH---hemoprotein reductase] + Oxygen <=> 11-Oxocucurbitadienol + [Oxidized NADPH---hemoprotein reductase] + 2 H2O (R12009, EC 1.14.14.71)

Cross-references
PubChem: 375580935
